HDG12, homeobox-leucine zipper protein HDG12 (Arabidopsis thaliana)
============================================================

Lipid-related gene in the LIPID MAPS Proteome Database (LMP010476). Gene ID 838371. UniProt Q9LMT8.

Synonyms: F2H15.14; F2H15_14; HDG12; homeodomain GLABROUS 12
Summary: Encodes a homeobox-leucine zipper family protein belonging to the HD-ZIP IV family. Together with HDG11, it is involved in trichome branching.
Similarity: Contains START domain.
Subcellular Location: Nucleus .
GO function: lipid binding (IEA); sequence-specific DNA binding (IEA)
GO process: regulation of transcription, DNA-templated (IEA)
GO component: nucleus (IEA)
Domains: Homeobox domain; Homeobox, conserved site; Homeodomain-like; START-like domain; START_lipid-bd_dom